MNXR175119: xenobiotic-transporting ATPase

Reaction: H(+) (MNXM1) [side 1] + ADP (MNXM40333) [side 1] + 5''-Phosphoribosylparomamine (MNXM97410) [side 2] + phosphate (MNXM9) [side 1] = ATP (MNXM3) [side 1] + 5''-Phosphoribosylparomamine (MNXM97410) [side 1] + H2O (WATER) [side 1]
Mass and charge balanced. Transport between compartments.
Compounds:
- H(+) (MNXM1; mnx:PROTON), H, charge 1, SMILES [H+]
- ADP (MNXM40333; chebi:456216), C10H12N5O10P2, charge -3, SMILES NC1=NC=NC2=C1N=CN2[C@@H]1O[C@H](COP(=O)([O-])OP(=O)([O-])[O-])[C@@H](O)[C@H]1O
- 5''-Phosphoribosylparomamine (MNXM97410; chebi:182964), C17H34N3O14P, charge 0, SMILES N[C@H]1[C@@H](O[C@H]2[C@H](O[C@@H]3O[C@H](COP(=O)(O)O)[C@@H](O)[C@H]3O)[C@@H](O)[C@H](N)C[C@@H]2N)O[C@H](CO)[C@@H](O)[C@@H]1O
- phosphate (MNXM9; chebi:43474), HO4P, charge -2, SMILES [H]OP(=O)([O-])[O-]
- ATP (MNXM3; chebi:30616), C10H12N5O13P3, charge -4, SMILES NC1=NC=NC2=C1N=CN2[C@@H]1O[C@H](COP(=O)([O-])OP(=O)([O-])OP(=O)([O-])[O-])[C@@H](O)[C@H]1O
- H2O (WATER; mnx:WATER), H2O, charge 0, SMILES [H]O[H]
EC numbers: 3.6.3.44 (Transferred entry: 7.6.2.2)

The same reaction in each source database:
- ModelSEED rxn18817 (xenobiotic-transporting ATPase; 3.6.3.44-RXN.ce.metaexp.CPD-14189_CPD-14189; ATP phosphohydrolase (steroid-exporting); ATP phosphohydrolase (xenobiotic-exporting); MDR protein; P-glycoprotein; PDR protein; multidrug-resistance protein; pleiotropic-drug-resistance protein; steroid-transporting ATPase): H2O [inside] + ATP [inside] + 5''-phosphoribosylparomamine [inside] = ADP [inside] + Phosphate [inside] + H+ [inside] + 5''-phosphoribosylparomamine [outside]
